Prilocaine
Pelophylax nigromaculatus, Comparative Toxicogenomics Database, MeSH D011318

Effects on cell and tissue processes:
- Prilocaine results in increased negative regulation of neuronal action potential, in Sciatic Nerve (PMID 28955742)
- Prilocaine results in decreased neuronal action potential propagation, in Sciatic Nerve (PMID 28955742)
